Automatic matches of the figure's words to Homo sapiens gene names (unchecked): PTEN, CDK2, CDK6, CDK4, MTOR, PRD, BAX, FAS

Caption: . Schematic representation of the mechanisms involved in normal cell cycle control, growth, apoptosis, and cell migration/adhesion that are impaired in cancer development. The targets of these pathways are accessed by scorpion and spider venoms and toxins (described throughout the text). The pathways were presented in a simplified manner and several crosstalk and components were omitted. (A) The control of the cell cycle is regulated by the activity of cyclin dependent kinases (CDKs) and their essential activating coenzymes, the cyclins, and CDKs inhibitors (CDKIs). The phosphoprotein pRb (Rb tumor-suppressor protein) regulates the activity of the E2F transcription factor. Complexes consisting of E2F and hypophosphorylated pRb repress the transcription of the genes required for cell cycle progression. In contrast, phosphorylated pRb (by cyclin/CDK complexes) is unable to bind to E2F, resulting in the activation of E2F-dependent transcription and advancement into the late G1 and S phases. The p53-inducible proteins p21 and p27 (CDKIs) inactivate the cyclin/CDK complexes, leading to the dephosphorylation of pRb and cell cycle arrest. (B) Following activation by receptor tyrosine kinases (RTK) or G-protein-coupled receptors (GPCR), phosphatidylinositol-3 kinase (PI3K) catalyzes the phosphorylation of phosphatidylinositol 4,5-bisphosphate (PIP2) to generate phosphatidylinositol 3,4,5-trisphosphate (PIP3), which binds and recruits protein kinase B (Akt). Akt regulates cell growth by phosphorylation of the downstream mammalian target of rapamycin 1 (mTOR1), which promotes the translation of mRNAs to synthesize proteins. As a catalytic antagonist of PI3K, phosphatase and tensin homolog deleted on chromosome ten (PTEN) dephosphorylates PIP3 to PIP2. (C) At the top of the figure, the scheme represents the caspase-independent apoptosis mediated by p53. Activated p53 induces apoptosis by transactivating pro-apoptotic genes (e.g., BAX, Bak) and by also directly binding to anti-apoptotic mitochondrial proteins (e.g., Bcl-2). The p53 protein also activates apoptosis-inducing factor (AIF), a factor released from mitochondria to the nucleus, triggering large-scale DNA fragmentation and nuclear chromatin condensation. In the lower part of the figure, the extrinsic and intrinsic canonical caspase-mediated apoptosis are depicted. In the extrinsic pathway, the death receptor-ligand (represented by FAS-Fas ligand - FAS + FASL) binds to the Fas-associated protein with death domain (FADD), constructing a complex called the death-inducing signaling complex, which activates initiator pro-caspase-8. Caspase-8 activates caspase-3, inducing apoptosis. The intrinsic apoptotic pathway is characterized by mitochondrial change in response to various stress signals, such as severe genetic damage, hypoxia, and oxidative stress, which activate the initiator pro-caspase-9. Mitochondrial pro-apoptotic proteins, BH3-only members, activate other pro-apoptotic proteins, such as BAX, and antagonize anti-apoptotic proteins (Bcl-2). Subsequently, the mitochondrial outer membrane is disrupted, and its permeability increases, resulting in cytochrome-c (Cyt-c) leakage into the cytosol. Cyt-c in cytosol forms a complex with Apaf-1, called the apoptosome, which assists in auto-activation of initiator pro-caspase-9. Caspase-9 activates caspase-3, leading to apoptosis. (D) Ion channels (Na+, K+, Cl−, Ca+) and ion pumps (Na+/K+-ATPase) promote cell migration through their ability to cause volume changes and by interacting with F-actin. Also, channels and pumps interact with integrins, leading to cell adhesion and facilitating migration. See [, , , , ] for a comprehensive review.
Paper: Scorpion and spider venoms in cancer treatment: state of the art, challenges, and perspectives. Catarina Rapôso. J Clin Transl Res. 2017 May 24;3(2):233-249. PMC6410669, F2
Pathway figure: Scorpion and spider venoms in cancer treatment: state of the art, challenges, and perspectives
